MNXR186195: reaction in the MetaNetX namespace

Reaction: CO2 (MNXM13) + an (E)-omega-(methylsulfanyl)alkanal oxime (MNXM163307) + 2 Flavin (MNXM729101) + 3 H2O (WATER) = an L-polyhomomethionine (MNXM164536) + 2 Reduced flavin (MNXM728242) + 2 O2 (MNXM735438)
Not balanced or not checked.
Compounds:
- CO2 (MNXM13; chebi:16526), CO2, charge 0, SMILES O=C=O
- an (E)-omega-(methylsulfanyl)alkanal oxime (MNXM163307; metacycM:CPD-19472), C4H9NOS*, charge 0, SMILES CS[*]CC/C=N/O
- Flavin (MNXM729101; seedM:cpd11630), C12H9N4O2*, charge 0, SMILES [*]N1C2=CC(C)=C(C)C=C2N=C2C(=O)NC(=O)N=C21
- H2O (WATER; mnx:WATER), H2O, charge 0, SMILES [H]O[H]
- an L-polyhomomethionine (MNXM164536; metacycM:N-homo-methionine), C5H11NO2S*, charge 0, SMILES CS[*]CC[C@H]([NH3+])C(=O)[O-]
- Reduced flavin (MNXM728242; seedM:cpd21035), C12H11N4O2*, charge 0, SMILES [*]N1C2=CC(C)=C(C)C=C2NC2C(=O)NC(=O)N=C21
- O2 (MNXM735438; chebi:15379), O2, charge 0, SMILES O=O

The same reaction in each source database:
- ModelSEED rxn45260: 2 O2 + 2 Reduced flavin + N-homo-methionine = 3 H2O + CO2 + 2 H+ + 2 Flavin + CPD-19472
